Bile acid recycling in Homo sapiens
Subsystem of Human-GEM, a genome-scale metabolic model of Homo sapiens. It holds 33 reactions and 15 genes.

- H2O + sulfoglycolithocholate → glycolithocholate + H+ + sulfate in the cytosol. steroid sulfatase (sulfoglycolithocholate) (EC 3.1.6.2), encoded by STS. PMID 1606923, 10049998.
- ATP + cholate + CoA → AMP + choloyl-CoA + PPi in the endoplasmic reticulum. Cholate:CoA ligase (AMP-forming) (EC 6.2.1.7), encoded by SLC27A5 or SLC27A2. PMID 10749848, 10884298, 438652.
- cholate [extracellular] + GSH [cytosol] + HCO3- [cytosol] ⇌ cholate [cytosol] + GSH [extracellular] + HCO3- [extracellular]. transport of cholate (extracellular to cytosol) and GSH (cytosol to extracellular), encoded by SLCO1A2 or SLCO1B3. PMID 11076394, 11076396, 14579113.
- cholate [extracellular] + glutathionyl-leukotriene C4 [cytosol] + HCO3- [cytosol] ⇌ cholate [cytosol] + glutathionyl-leukotriene C4 [extracellular] + HCO3- [extracellular]. transport of cholate (extracellular to cytosol) and glutathionyl-leukotriene C4 (cytosol to extracellular), encoded by SLCO1A2 or SLCO1B3. PMID 11076394, 11076396, 14579113.
- cholate [extracellular] + HCO3- [cytosol] + S-glutathionyl-2-4-dinitrobenzene [cytosol] ⇌ cholate [cytosol] + HCO3- [extracellular] + S-glutathionyl-2-4-dinitrobenzene [extracellular]. transport of cholate (extracellular to cytosol) and S-glutathionyl-2-4-dinitrobenzene (cytosol to extracellular), encoded by SLCO1A2 or SLCO1B3. PMID 11076394, 11076396, 14579113.
- cholate [extracellular] + HCO3- [cytosol] + S-glutathionyl-ethacrynic acid [cytosol] ⇌ cholate [cytosol] + HCO3- [extracellular] + S-glutathionyl-ethacrynic acid [extracellular]. transport of cholate (extracellular to cytosol) and S-glutathionyl-ethacrynic acid (cytosol to extracellular), encoded by SLCO1A2 or SLCO1B3. PMID 11076394, 11076396, 14579113.
- glycocholate [extracellular] + GSH [cytosol] + HCO3- [cytosol] ⇌ glycocholate [cytosol] + GSH [extracellular] + HCO3- [extracellular]. transport of glycocholate (extracellular to cytosol) and GSH (cytosol to extracellular), encoded by SLCO1A2 or SLCO1B3. PMID 11076394, 11076396, 14579113.
- ATP [cytosol] + glycocholate [cytosol] + H2O [cytosol] → ADP [cytosol] + glycocholate [extracellular] + H+ [cytosol] + Pi [cytosol]. ATP-driven transport of glycocholate (cytosol to extracellular), encoded by ABCB11 or ABCC3 or ABCC4 or SLC51A or SLC51B or ABCC11. PMID 12663868, 17404808, 11076396.
- glycocholate [extracellular] + Na+ [extracellular] → glycocholate [cytosol] + Na+ [cytosol]. solute carrier (glycocholate), encoded by SLC10A1 or SLC10A2. PMID 15297262.
- glutathionyl-leukotriene C4 [cytosol] + glycocholate [extracellular] + HCO3- [cytosol] ⇌ glutathionyl-leukotriene C4 [extracellular] + glycocholate [cytosol] + HCO3- [extracellular]. transport of glutathionyl-leukotriene C4 (cytosol to extracellular) and glycocholate (extracellular to cytosol), encoded by SLCO1A2 or SLCO1B3. PMID 11076394, 11076396, 14579113.
- chenodiol [extracellular] + glutathionyl-leukotriene C4 [cytosol] + HCO3- [cytosol] ⇌ chenodiol [cytosol] + glutathionyl-leukotriene C4 [extracellular] + HCO3- [extracellular]. transport of chenodiol (extracellular to cytosol) and glutathionyl-leukotriene C4 (cytosol to extracellular), encoded by SLCO1A2 or SLCO1B3. PMID 11076394, 11076396, 14579113.
- ATP [cytosol] + chenodiol [cytosol] + H2O [cytosol] → ADP [cytosol] + chenodiol [extracellular] + H+ [cytosol] + Pi [cytosol]. ATP binding cassette subfamily C (chenodiol), encoded by ABCC2 or ABCC1. PMID 14716480, 15209530, 15297262.
- chenodiol [extracellular] + 2 Na+ [extracellular] → chenodiol [cytosol] + 2 Na+ [cytosol]. solute carrier (chenodiol), encoded by SLC10A1 or SLC10A2. PMID 11076396, 11819755, 17404808, 6384004.
- chenodiol [extracellular] + HCO3- [cytosol] + S-glutathionyl-2-4-dinitrobenzene [cytosol] ⇌ chenodiol [cytosol] + HCO3- [extracellular] + S-glutathionyl-2-4-dinitrobenzene [extracellular]. transport of chenodiol (extracellular to cytosol) and S-glutathionyl-2-4-dinitrobenzene (cytosol to extracellular), encoded by SLCO1A2 or SLCO1B3. PMID 11076394, 11076396, 14579113.
- chenodiol [extracellular] + HCO3- [cytosol] + S-glutathionyl-ethacrynic acid [cytosol] ⇌ chenodiol [cytosol] + HCO3- [extracellular] + S-glutathionyl-ethacrynic acid [extracellular]. transport of chenodiol (extracellular to cytosol) and S-glutathionyl-ethacrynic acid (cytosol to extracellular), encoded by SLCO1A2 or SLCO1B3. PMID 11076394, 11076396, 14579113.
- GSH [cytosol] + HCO3- [cytosol] + taurocholate [extracellular] ⇌ GSH [extracellular] + HCO3- [extracellular] + taurocholate [cytosol]. transport of GSH (cytosol to extracellular) and taurocholate (extracellular to cytosol), encoded by SLCO1A2 or SLCO1B3. PMID 11076394, 11076396, 14579113.
- GSH [cytosol] + HCO3- [cytosol] + taurochenodeoxycholate [extracellular] ⇌ GSH [extracellular] + HCO3- [extracellular] + taurochenodeoxycholate [cytosol]. transport of GSH (cytosol to extracellular) and taurochenodeoxycholate (extracellular to cytosol), encoded by SLCO1A2 or SLCO1B3. PMID 11076394, 11076396, 14579113.
- glycocholate [extracellular] + HCO3- [cytosol] + S-glutathionyl-2-4-dinitrobenzene [cytosol] ⇌ glycocholate [cytosol] + HCO3- [extracellular] + S-glutathionyl-2-4-dinitrobenzene [extracellular]. transport of glycocholate (extracellular to cytosol) and S-glutathionyl-2-4-dinitrobenzene (cytosol to extracellular), encoded by SLCO1A2 or SLCO1B3. PMID 11076394, 11076396, 14579113.
- glycocholate [extracellular] + HCO3- [cytosol] + S-glutathionyl-ethacrynic acid [cytosol] ⇌ glycocholate [cytosol] + HCO3- [extracellular] + S-glutathionyl-ethacrynic acid [extracellular]. transport of glycocholate (extracellular to cytosol) and S-glutathionyl-ethacrynic acid (cytosol to extracellular), encoded by SLCO1A2 or SLCO1B3. PMID 11076394, 11076396, 14579113.
- glutathionyl-leukotriene C4 [cytosol] + HCO3- [cytosol] + taurocholate [extracellular] ⇌ glutathionyl-leukotriene C4 [extracellular] + HCO3- [extracellular] + taurocholate [cytosol]. transport of glutathionyl-leukotriene C4 (cytosol to extracellular) and taurocholate (extracellular to cytosol), encoded by SLCO1A2 or SLCO1B3. PMID 11076394, 11076396, 14579113.
- glutathionyl-leukotriene C4 [cytosol] + HCO3- [cytosol] + taurochenodeoxycholate [extracellular] ⇌ glutathionyl-leukotriene C4 [extracellular] + HCO3- [extracellular] + taurochenodeoxycholate [cytosol]. transport of glutathionyl-leukotriene C4 (cytosol to extracellular) and taurochenodeoxycholate (extracellular to cytosol), encoded by SLCO1A2 or SLCO1B3. PMID 11076394, 11076396, 14579113.
- HCO3- [cytosol] + S-glutathionyl-2-4-dinitrobenzene [cytosol] + taurocholate [extracellular] ⇌ HCO3- [extracellular] + S-glutathionyl-2-4-dinitrobenzene [extracellular] + taurocholate [cytosol]. transport of S-glutathionyl-2-4-dinitrobenzene (cytosol to extracellular) and taurocholate (extracellular to cytosol), encoded by SLCO1A2 or SLCO1B3. PMID 11076394, 11076396, 14579113.
- HCO3- [cytosol] + S-glutathionyl-ethacrynic acid [cytosol] + taurocholate [extracellular] ⇌ HCO3- [extracellular] + S-glutathionyl-ethacrynic acid [extracellular] + taurocholate [cytosol]. transport of S-glutathionyl-ethacrynic acid (cytosol to extracellular) and taurocholate (extracellular to cytosol), encoded by SLCO1A2 or SLCO1B3. PMID 11076394, 11076396, 14579113.
- HCO3- [cytosol] + S-glutathionyl-2-4-dinitrobenzene [cytosol] + taurochenodeoxycholate [extracellular] ⇌ HCO3- [extracellular] + S-glutathionyl-2-4-dinitrobenzene [extracellular] + taurochenodeoxycholate [cytosol]. transport of S-glutathionyl-2-4-dinitrobenzene (cytosol to extracellular) and taurochenodeoxycholate (extracellular to cytosol), encoded by SLCO1A2 or SLCO1B3. PMID 11076394, 11076396, 14579113.
- HCO3- [cytosol] + S-glutathionyl-ethacrynic acid [cytosol] + taurochenodeoxycholate [extracellular] ⇌ HCO3- [extracellular] + S-glutathionyl-ethacrynic acid [extracellular] + taurochenodeoxycholate [cytosol]. transport of S-glutathionyl-ethacrynic acid (cytosol to extracellular) and taurochenodeoxycholate (extracellular to cytosol), encoded by SLCO1A2 or SLCO1B3. PMID 11076394, 11076396, 14579113.
- ATP [cytosol] + H2O [cytosol] + taurochenodeoxycholate [cytosol] → ADP [cytosol] + H+ [cytosol] + Pi [cytosol] + taurochenodeoxycholate [extracellular]. ATP-driven transport of taurochenodeoxycholate (cytosol to extracellular), encoded by ABCB11 or ABCC1 or ABCC3 or ABCC4 or SLC51A or SLC51B. PMID 12663868, 17404808, 11076396.
- 2 Na+ [extracellular] + taurochenodeoxycholate [extracellular] → 2 Na+ [cytosol] + taurochenodeoxycholate [cytosol]. solute carrier (taurochenodeoxycholate), encoded by SLC10A1 or SLC10A2. PMID 11076396, 11819755, 17404808, 6384004.
- ATP [cytosol] + H2O [cytosol] + taurocholate [cytosol] → ADP [cytosol] + H+ [cytosol] + Pi [cytosol] + taurocholate [extracellular]. ATP-driven transport of taurocholate (cytosol to extracellular), encoded by ABCB11 or ABCC3 or ABCC4 or SLC51A or SLC51B or ABCC11. PMID 12663868, 17404808, 11076396.
- 2 Na+ [extracellular] + taurocholate [extracellular] → 2 Na+ [cytosol] + taurocholate [cytosol]. solute carrier (taurocholate), encoded by SLC10A1 or SLC10A2. PMID 11076396, 11819755, 17404808, 6384004.
- glycocholate [extracellular] + 2 Na+ [extracellular] → glycocholate [cytosol] + 2 Na+ [cytosol]. solute carrier (glycocholate), encoded by SLC10A1 or SLC10A2. PMID 11076396, 11819755, 17404808, 6384004.
- ATP [cytosol] + bilirubin-bisglucuronoside [cytosol] + H2O [cytosol] → ADP [cytosol] + bilirubin-bisglucuronoside [extracellular] + H+ [cytosol] + Pi [cytosol]. ATP binding cassette subfamily C (bilirubin-bisglucuronoside), encoded by ABCC2 or ABCC1 or ABCC3. PMID 16983557, 16847695.
- glycochenodeoxycholate [extracellular] + 2 Na+ [extracellular] → glycochenodeoxycholate [cytosol] + 2 Na+ [cytosol]. solute carrier (glycochenodeoxycholate), encoded by SLC10A1 or SLC10A2. PMID 11076396, 11819755, 17404808, 6384004.
- ATP [cytosol] + glycochenodeoxycholate [cytosol] + H2O [cytosol] → ADP [cytosol] + glycochenodeoxycholate [extracellular] + H+ [cytosol] + Pi [cytosol]. ATP-driven transport of glycochenodeoxycholate (cytosol to extracellular), encoded by ABCB11 or ABCC3 or ABCC4 or SLC51A or SLC51B. PMID 12663868, 17404808, 11076396.